superpathway of acetate utilization and formation in Acinetobacter baylyi ADP1
Subsystem of OptFlux repository model iAbaylyiV4, a genome-scale metabolic model of Acinetobacter baylyi ADP1. It holds 3 reactions and 6 genes.
The model file names no subsystems; reactions are grouped by the subsystem or pathway that their identifiers have in BiGG, VMH, KEGG or MetaCyc, so a group may be only a fragment of its pathway.

- acetate + atp <=> adp + acetylphosphate in the cytosol. acetate kinase, encoded by ACIAD_RS02460 [ACIAD0541].
- coenzyme a + acetylphosphate <=> phosphate + acetyl-coa in the cytosol. phosphate acetyltransferase, encoded by ACIAD_RS10460 [ACIAD2287] or pta [ACIAD0540].
- coenzyme a + acetate + atp => amp + pyrophosphate + acetyl-coa in the cytosol. acetate--coa ligase, encoded by ACIAD_RS07370 [ACIAD1606] or ACIAD_RS07395 [ACIAD1611] or acs [ACIAD3475].